Organism: Homo sapiens

Regulation collected from pathway and interaction resources:
- AR (Androgen receptor) regulates transcription of [this gene product] [HTRIdb; PMID 20610535]
- FOXP3 (Forkhead box protein P3) regulates transcription of [this gene product] [HTRIdb; PMID 20554955]
- SP1 (Transcription factor Sp1) induces transcription of [this gene product] [DoRothEA-A, IntAct, ORegAnno, DoRothEA confidence A; PMID 25295465]
- STAT3 (Signal transducer and activator of transcription 3) induces transcription of [this gene product] [DoRothEA-A, IntAct, ORegAnno, DoRothEA confidence A; PMID 25295465]
- STAT6 (Signal transducer and activator of transcription 6) regulates transcription of [this gene product] [PAZAR; PMID 21828071]
- ZNF148 (Zinc finger protein 148) induces transcription of [this gene product] [DoRothEA-A, IntAct, ORegAnno, DoRothEA confidence A; PMID 25295465]

Intercellular roles and location: ecm, extracellular, secreted

Target: RNLS
Identifier: Q5VYX0
Protein name: Renalase